methionyl-tRNA synthetase (Methionyl-tRNA synthetase, metG, UniProt P00959)

Organism: Escherichia coli K-12
EC: 6.1.1.10
Copies in the complex: 2

Function:
Involved in nucleotide binding. Is required not only for elongation of protein synthesis but also for the initiation of all mRNA translation through initiator tRNA(fMet) aminoacylation.

Reactions catalysed:
L-Methionine + Adenosine triphosphate + Hydrogen Ion + tRNA(Met) => Adenosine monophosphate + Pyrophosphate + L-Methionyl-tRNA(Met)